Reaction: 2 a reduced flavin (MNXM728238) + a flavanone (MNXM730000) + 2 O2 (MNXM735438) = 2 an oxidized flavin (MNXM729100) + a 3',5'-dihydroxy isoflavanone (MNXM740436) + 2 H2O (WATER)
Not balanced or not checked.

The same reaction in each source database:
- MetaCyc: a flavanone + 2 dioxygen + 2 a reduced [NADPH-hemoprotein reductase] => a 3',5'-dihydroxy isoflavanone + 2 H2O + 2 an oxidized [NADPH-hemoprotein reductase]

Names: flavonoid 3',5'-hydroxylase
EC numbers: 1.14.14.81 (flavonoid 3',5'-hydroxylase)
Source identifiers: MetaCyc RXN-13192
MetaNetX MNXR117944
